SLC19A2: innate immunity interactions
Curated in InnateDB. Organism: Homo sapiens.

- SLC19A2 interacts with ELAVL1 (physical association; SLC19A2 rna). anti bait coimmunoprecipitation, epithelial cell, cervical cancer cell line, PMID 19322201